SGO1 mutation
KEGG variant 151648v1, Homo sapiens
Type: Loss of function
Gene: SGO1  shugoshin 1 isoform EF

## Variations
- mutations; OmimVar: 609168

## Networks
- Chromosome cohesion and segregation (nt06512)

## Diseases
- Chronic atrial and intestinal dysrhythmia (H02122)

## References
- Chetaille P et al. Mutations in SGOL1 cause a novel cohesinopathy affecting heart and gut rhythm. Nat Genet 46:1245-9 (2014) doi:10.1038/ng.3113
